Pathway: tRNA-queuosine biosynthesis
Organism: Helicobacter pylori (strain Shi470)

Class: tRNA modification

Member: S-adenosylmethionine:tRNA ribosyltransferase-isomerase, gene queA (HPSH_02010), UniProt B2USM0, EC 2.4.99.17
  7-aminomethyl-7-carbaguanosine(34) in tRNA + S-adenosyl-L-methionine = epoxyqueuosine(34) in tRNA + adenine + L-methionine + 2 H(+) [RHEA:32155]
  Location: Cytoplasm
  Function: Transfers and isomerizes the ribose moiety from AdoMet to the 7-aminomethyl group of 7-deazaguanine (preQ1-tRNA) to give epoxyqueuosine (oQ-tRNA).
  Evidence for the pathway: by sequence model
Member: NADPH-dependent 7-cyano-7-deazaguanine reductase, gene queF (HPSH_07200), UniProt B2UVF4, EC 1.7.1.13
  7-aminomethyl-7-carbaguanine + 2 NADP(+) = 7-cyano-7-carbaguanine + 2 NADPH + 3 H(+) [RHEA:13409]
  Location: Cytoplasm
  Evidence for the pathway: by sequence model
Member: Queuine tRNA-ribosyltransferase, gene tgt (HPSH_01460), UniProt B2USB2, EC 2.4.2.29
  7-aminomethyl-7-carbaguanine + guanosine(34) in tRNA = 7-aminomethyl-7-carbaguanosine(34) in tRNA + guanine [RHEA:24104]
  Cofactors: Zn(2+)
  Evidence for the pathway: by sequence model
